MNXR170057: reaction in the MetaNetX namespace

Reaction: an N-acyl-sphingoid base (MNXM1364139) + CoA (MNXM727276) = a sphingoid base (MNXM1364422) + a fatty acyl-CoA (MNXM1371183)
Not balanced or not checked.
Compounds:
- an N-acyl-sphingoid base (MNXM1364139; chebi:83273), C4H7NO3*2, charge 0, SMILES [*]C(=O)N[C@@H](CO)[C@@H]([*])O
- CoA (MNXM727276; chebi:57287), C21H32N7O16P3S, charge -4, SMILES CC(C)(COP(=O)([O-])OP(=O)([O-])OC[C@H]1O[C@@H](N2C=NC3=C2N=CN=C3N)[C@H](O)[C@@H]1OP(=O)([O-])[O-])[C@@H](O)C(=O)NCCC(=O)NCCS
- a sphingoid base (MNXM1364422; chebi:84410), C3H9NO2*, charge 1, SMILES [*][C@@H](O)[C@@H]([NH3+])CO
- a fatty acyl-CoA (MNXM1371183; chebi:77636), C22H31N7O17P3S*, charge -4, SMILES [*]C(=O)SCCNC(=O)CCNC(=O)[C@H](O)C(C)(C)COP(=O)([O-])OP(=O)([O-])OC[C@H]1O[C@@H](N2C=NC3=C2N=CN=C3N)[C@H](O)[C@@H]1OP(=O)([O-])[O-]

The same reaction in each source database:
- Rhea 53424: a sphingoid base + a fatty acyl-CoA = an N-acyl-sphingoid base + CoA + H(+)
